Organism: Mus musculus
Source: PhosphoSitePlus regulatory sites

Modified sites with a known effect (2):
- S140 phosphorylation: LSSPGPLsPSGIKSS | function: molecular association, regulation | process: cell differentiation, altered; transcription, altered | protein binding: MyoD (induced) | PMID 15719023
- S527 phosphorylation: VPRTRTSsTDEVLSL | function: molecular association, regulation | protein binding: 14-3-3 beta (induced) | PMID 22354994

Protein: Tcf3 (transcription factor 3)
Protein type: Cell development/differentiation; DNA-binding; Oncoprotein; Transcription factor
UniProt: P15806
